Regulated entity: FGR
Type: protein
Organism: Homo sapiens
Identifier: P09769
Protein name: Tyrosine-protein kinase Fgr

Curated causal relations that act on it:
- FGR (Tyrosine-protein kinase Fgr) up-regulates the activity of FGR by phosphorylation at Tyr412 (RLIKDDEyNPCQGSK).
  Evidence (PMID 8612628; in vitro): Autophosphorylation of c-Fgr under basal conditions involves Tyr-400 (homologous of c-Src Tyr-416) but not, to any appreciable extent, Tyr-511. Both Tyr-511 and Tyr-400, however, incorporate phosphate if autophosphorylation is performed in the presence of polycationic peptides, such as polylysine, histones H1 and protamines. Such a double phosphorylation induced by polylysine gives rise to an upshifted form of c-Fgr on SDS-PAGE and correlates with a stimulation of catalytic activity instead of a down-regulation
- midostaurin (chemical) down-regulates the activity of FGR by chemical inhibition.
  Evidence (PMID 30069632; in vitro): Midostaurin (PKC412, Rydapt®) is an oral multiple tyrosine kinase inhibitor. Main targets are the kinase domain receptor, vascular endothelial-, platelet derived-, and fibroblast growth factor receptor, stem cell factor receptor c-KIT, as well as mutated and wild-type FLT3 kinase
- CSK (Tyrosine-protein kinase CSK) down-regulates the activity of FGR by phosphorylation at Tyr523 (FTSAEPQyQPGDQT).
  Evidence (PMID 7515063; in vitro): CSK catalyzed phosphorylation affects Tyr-511 of c-Fgr, homologous to Tyr-527 of c-Src and it prevents the autophosphorylation normally occurring at c-Fgr Tyr-400, homologous to c-Src Tyr-416.   Once phosphorylated at Tyr-511 and down-regulated by CSK, c-Fgr is no more susceptible to polylysine stimulation.